# quinate/shikimate dehydrogenase [NAD(P)+]
EC 1.1.1.282
Class: Oxidoreductases > Acting on the CH-OH group of donors > With NAD+ or NADP+ as acceptor
Systematic name: L-quinate:NAD(P)+ 3-oxidoreductase
Also called: YdiB; quinate/shikimate dehydrogenase (ambiguous)

Reaction
  (1) L-quinate + NAD(P)+ = 3-dehydroquinate + NAD(P)H + H+
  (2) shikimate + NAD(P)+ = 3-dehydroshikimate + NAD(P)H + H+

Reactions in KEGG
  Shikimate + NAD+ <=> 3-Dehydroshikimate + NADH + H+ (R06847)
  Quinate + NAD+ <=> 3-Dehydroquinate + NADH + H+ (R01872)
  Shikimate + NADP+ <=> 3-Dehydroshikimate + NADPH + H+ (R02413)
  Quinate + NADP+ <=> 3-Dehydroquinate + NADPH + H+ (R06846)

Substrates
  L-quinate; NAD+; NADP+; shikimate

Products
  3-dehydroquinate; NADH; NADPH; H+; 3-dehydroshikimate

Pathways
  Phenylalanine, tyrosine and tryptophan biosynthesis (map00400)
  Metabolic pathways (map01100)
  Biosynthesis of secondary metabolites (map01110)

Comment
  This is the second shikimate dehydrogenase enzyme found in Escherichia coli. It can use both quinate and shikimate as substrates and either NAD+ or NADP+ as acceptor. The low catalytic efficiency with both quinate and shikimate suggests that neither may be the physiological substrate. cf. EC 1.1.1.24, quinate/shikimate dehydrogenase (NAD+), EC 1.1.5.8, quinate/shikimate dehydrogenase (quinone), and EC 1.1.1.25, shikimate dehydrogenase (NADP+).

Orthologs
  quinate/shikimate dehydrogenase (ydiB, K05887): E. coli ydiB

History
  EC 1.1.1.282 created 2004, modified 2021

References
  Michel G et al. Structures of shikimate dehydrogenase AroE and its Paralog YdiB. A common structural framework for different activities. J Biol Chem 278:19463-72 (2003) PMID:12637497
  Benach J et al. The 2.3-A crystal structure of the shikimate 5-dehydrogenase orthologue YdiB from Escherichia coli suggests a novel catalytic environment for an NAD-dependent dehydrogenase. J Biol Chem 278:19176-82 (2003) PMID:12624088
